Genome-wide essential gene identification in Streptococcus sanguinis
Genome-wide essential gene identification in Streptococcus sanguinis. Ping Xu, et al. Sci Rep. 2011;1:125. PMC3216606, F5

Colors indicate the three functions associated with essential pathways, as in . I, glycolysis and pyruvate oxidation; II, peptidoglycan biosynthesis; III, terpenoid backbone biosynthesis; IV, glycerolipid metabolism (LTA biosynthesis); V, WTA biosynthesis; VI, lipopolysaccharide biosynthesis; VII, MAP biosynthesis; VIII, phosphoglycerolipid metabolism; IX, fatty acid biosynthesis; X, electron transport chain; XI, pentose phosphate pathway; XII, nucleotide biosynthesis; XIII, genetic information processing including DNA replication, transcription, protein biosynthesis, GTP-binding proteins and cell division. Black arrow, all bacteria; black dashed arrow or oval, alternative pathways; blue arrow, gram-positive bacteria only; green arrow, gram-negative bacteria only; violet arrow, mycobacteria only; bold arrow, synthesis of cell envelope. CA, chorismate; Cyt, cytochrome; DAG, 1,2-diacylglycerol; DG-DAG, diglucosyl-diacylglycerol; G3P,D-glyceraldehyde 3-phosphate; GPGGL, glycerophosphoglycoglycerolipid; L-G3P, glycerol-3-phosphate; LPS, lipopolysaccharide; Malonyl-ACP(CoA), malonyl-ACP or malonyl-CoA; M-DAP, meso-2,6-diaminopimelate; MEV, mevalonate; MG-DAG, monoglucosyl-diacylglycerol; PA, phosphatidate; PG, phosphatidylglycerophosphate; R-5-P, D-Rribulose 5-phosphate; PPP, pentose phosphate pathway; PtdGro, phosphatidylglycerol; UDP-MAG, UDP-N-acetylmuramoyl-L-alanyl-D-glutamate; UPP, undecaprenyl diphosphate.
